Organism: Mus musculus
Source: PhosphoSitePlus kinase-substrate dataset
Notation: residue and position, then seven residues on each side, with modifiable residues in lower case

Substrates (3):
- Dnm1l (dynamin 1-like): S622 PIPIMPAsPQKGHAV (in vivo and in vitro)
- Il6st (interleukin 6 signal transducer): S780 QVFSRsEstQPLLDs (in vivo and in vitro)
- Crebbp (CREB binding protein): S301 PQLASKQsMVNSLPA (in vivo and in vitro, human kinase)

Kinase: Camk4 (calcium/calmodulin-dependent protein kinase IV)
